MNXR132807: beta-lactamase

Reaction: Bocillin FL (MNXM167337) + H2O (WATER) = Substituted beta-amino acid (MNXM740674)
Not balanced or not checked.
Compounds:
- Bocillin FL (MNXM167337; sabiorkM:20021), C30H31BF2N5NaO6S, charge 0, SMILES CC1=CC(C)=C2C=C3C=CC(CCC(=O)NC4=CC=C(OCC([O-])=N[C@@H]5C(=O)N6[C@@H]5SC(C)(C)[C@@H]6C(=O)O)C=C4)=[N+]3[B-](F)(F)N12.[Na+]
- H2O (WATER; mnx:WATER), H2O, charge 0, SMILES [H]O[H]
- Substituted beta-amino acid (MNXM740674; sabiorkM:6865)
EC numbers: 3.5.2.6 (beta-lactamase)

The same reaction in each source database:
- SABIO-RK 6599: H2O + Bocillin FL = Substituted beta-amino acid
